SBML model, repository nanni25/Parameter-Estimation-in-Dynamical-Systems: Fructose metabolism

Organism: Homo sapiens
Publication: PMID 23493538, PMID 25639270, PMID 14401391, PMID 13093749, PMID 26199742, PMID 8213607, PMID 18220710, PMID 23493540, PMID 5823111, PMID 24666553
Annotated as: Reactome R-HSA-5652084, GO:0006000

Fructose is found in fruits, is one of the components of the disaccharide sucrose, and is a widely used sweetener in processed foods. Dietary fructose is catabolized in the liver via fructose 1-phosphate to yield dihydroxyacetone phosphate and glyceraldehyde 3-phosphate, which then are converted to pyruvate via steps of canonical glycolysis (Hers and Kusaka 1953; Sillero et al. 1969). Excessive dietary intake of fructose and its metabolism have been associated with major disease risks in humans, although this issue remains controversial (Kolderup and Svihus 2015; DiNicolantonio et al. 2015; Bray 2013; Mayes 1993; Rippe and Angelopoulos 2013; van Buul et al. 2013). Fructose can also be synthesized from glucose via the polyol pathway (Hers 1960; Oates 2008). This synthetic process provides the fructose found in seminal fluid and, in other tissues, can contribute to pathologies of diabetes.

Compartments: cytosol GO:0005829

Species
- beta-D-Fru 1-P [cytosol]: symbol species_9832976; Reactome R-ALL-9832976. Derived from a Reactome SimpleEntity. This is a small compound
- keto-D-Fru [cytosol]: symbol species_9832975; Reactome R-ALL-9832975. Derived from a Reactome SimpleEntity. This is a small compound
- NAD+ [cytosol]: symbol species_29360; Reactome R-ALL-29360. Derived from a Reactome SimpleEntity. This is a small compound
- 3PDGA [cytosol]: symbol species_6799493; Reactome R-ALL-6799493. Derived from a Reactome SimpleEntity. This is a small compound
- DGA [cytosol]: symbol species_6799497; Reactome R-ALL-6799497. Derived from a Reactome SimpleEntity. This is a small compound
- Glc [cytosol]: symbol species_70113; Reactome R-ALL-70113. Derived from a Reactome SimpleEntity. This is a small compound
- beta-D-Fru [cytosol]: symbol species_9832977; Reactome R-ALL-9832977. Derived from a Reactome SimpleEntity. This is a small compound
- ATP [cytosol]: symbol species_113592; Reactome R-ALL-113592. Derived from a Reactome SimpleEntity. This is a small compound
- ALDOB tetramer [cytosol]: symbol species_70340; Reactome R-HSA-70340; UniProt P05062 ALDOB; Reactome R-MMU-70340; Reactome R-RNO-70340; Reactome R-CFA-70340; Reactome R-BTA-70340; Reactome R-SSC-70340; Reactome R-DRE-70340. Derived from a Reactome Complex. Here is Reactomes nested structure for this complex: (4xP05062). Reactome uses a nested structure for complexes, which cannot be fully represented in SBML Level 3 Version 1 core
- TKFC:2Mg2+ dimer [cytosol]: symbol species_5652070; Reactome R-HSA-5652070; UniProt Q3LXA3 TKFC; Reactome R-MMU-5652070; Reactome R-RNO-5652070; Reactome R-CFA-5652070; Reactome R-BTA-5652070; Reactome R-SSC-5652070; Reactome R-DRE-5652070. Derived from a Reactome Complex. Here is Reactomes nested structure for this complex: (4x18420, 2xQ3LXA3). Reactome uses a nested structure for complexes, which cannot be fully represented in SBML Level 3 Version 1 core
- H2O [cytosol]: symbol species_29356; Reactome R-ALL-29356. Derived from a Reactome SimpleEntity. This is a small compound
- NADH [cytosol]: symbol species_73473; Reactome R-ALL-73473. Derived from a Reactome SimpleEntity. This is a small compound
- K+ [cytosol]: symbol species_29804; Reactome R-ALL-29804. Derived from a Reactome SimpleEntity. This is a small compound
- H+ [cytosol]: symbol species_70106; Reactome R-ALL-70106. Derived from a Reactome SimpleEntity. This is a small compound
- ALDH1A1 tetramer [cytosol]: symbol species_71689; Reactome R-HSA-71689; UniProt P00352 ALDH1A1; Reactome R-MMU-71689; Reactome R-RNO-71689; Reactome R-CFA-71689; Reactome R-BTA-71689; Reactome R-SSC-71689; Reactome R-XTR-71689. Derived from a Reactome Complex. Here is Reactomes nested structure for this complex: (4xP00352). Reactome uses a nested structure for complexes, which cannot be fully represented in SBML Level 3 Version 1 core
- GA3P [cytosol]: symbol species_29578; Reactome R-ALL-29578. Derived from a Reactome SimpleEntity. This is a small compound
- AKR1B1 [cytosol]: symbol species_196063; UniProt P15121 AKR1B1; Reactome R-HSA-196063; Reactome R-MMU-196063; Reactome R-RNO-196063; Reactome R-CFA-196063; Reactome R-BTA-196063; Reactome R-SSC-196063; Reactome R-DRE-196063. Derived from a Reactome EntityWithAccessionedSequence. This is a protein
- SORD tetramer [cytosol]: symbol species_5652211; Reactome R-HSA-5652211; UniProt Q00796 SORD; Reactome R-MMU-5652211; Reactome R-RNO-5652211; Reactome R-CFA-5652211; Reactome R-BTA-5652211; Reactome R-SSC-5652211; Reactome R-DRE-5652211. Derived from a Reactome Complex. Here is Reactomes nested structure for this complex: (4x29105, 4xQ00796). Reactome uses a nested structure for complexes, which cannot be fully represented in SBML Level 3 Version 1 core
- ADP [cytosol]: symbol species_29370; Reactome R-ALL-29370. Derived from a Reactome SimpleEntity. This is a small compound
- GA [cytosol]: symbol species_30393; Reactome R-ALL-30393. Derived from a Reactome SimpleEntity. This is a small compound
- NADP+ [cytosol]: symbol species_29366; Reactome R-ALL-29366. Derived from a Reactome SimpleEntity. This is a small compound
- KHK dimer [cytosol]: symbol species_3006523; Reactome R-HSA-3006523; UniProt P50053 KHK; Reactome R-MMU-3006523; Reactome R-RNO-3006523; Reactome R-DME-3006523; Reactome R-DDI-3006523. Derived from a Reactome Complex. Here is Reactomes nested structure for this complex: (2xP50053). Reactome uses a nested structure for complexes, which cannot be fully represented in SBML Level 3 Version 1 core
- DHAP [cytosol]: symbol species_75970; Reactome R-ALL-75970. Derived from a Reactome SimpleEntity. This is a small compound
- NADPH [cytosol]: symbol species_29364; Reactome R-ALL-29364. Derived from a Reactome SimpleEntity. This is a small compound
- GLYCTK [cytosol]: symbol species_6799244; UniProt Q8IVS8 GLYCTK; Reactome R-HSA-6799244; Reactome R-MMU-6799244; Reactome R-RNO-6799244; Reactome R-CFA-6799244; Reactome R-BTA-6799244; Reactome R-SSC-6799244; Reactome R-DRE-6799244. Derived from a Reactome EntityWithAccessionedSequence. This is a protein
- D-sorbitol [cytosol]: symbol species_5652213; Reactome R-ALL-5652213. Derived from a Reactome SimpleEntity. This is a small compound

Reactions
1. AKR1B1 reduces Glc to D-sorbitol: Glc [cytosol] + NADPH [cytosol] + H+ [cytosol] => D-sorbitol [cytosol] + NADP+ [cytosol]
   catalyst: AKR1B1 [cytosol]
   Reactome R-HSA-5652172, GO:0004032, EC 1.1.1.21, PMID 1420136, PMID 14401390, PMID 8281941, PMID 2112546, PMID 18220710, PMID 15272156
   Cytosolic AKR1B1 (aldose reductase) catalyzes the reaction of glucose (Glc) and NADPH + H+ to form D-sorbitol and NADP+. This reaction was first described by Hers (1960) in sheep seminal vesicles; the human enzyme was identified by Nishimura et al. (1990) and is a potential target for treatment of diabetic neuropathy (Oates, 2008). The active enzyme is a monomer (Ruiz et al. 2004) whose amino-terminal methionine residue has been removed (Jacquinod et al. 1993). Under physiological conditions, formation of D-sorbitol is strongly favored (Grimshaw 1992).
2. SORD oxidizes D-sorbitol to Fru: NAD+ [cytosol] + D-sorbitol [cytosol] => NADH [cytosol] + keto-D-Fru [cytosol] + H+ [cytosol]
   catalyst: SORD tetramer [cytosol]
   Reactome R-HSA-5652195, GO:0003939, EC 1.1.1.14, PMID 14401391, PMID 2691249, PMID 6870831, PMID 12962626
   Cytosolic SORD (sorbitol dehydrogenase) catalyzes the reaction of D-sorbitol and NAD+ to form fructose (Fru) and NADH + H+. This reaction was first described by Hers (1960) in sheep seminal vesicles; the human enzyme was identified by O'Brien et al. (1983). The active enzyme is a tetramer with four associated Zn2+ ions (Pauly et al. 2003) whose amino-terminal methionine residue has been removed (Karlsson et al. 1989).
3. KHK dimer phosphorylates Fru to Fru 1-P: beta-D-Fru [cytosol] + ATP [cytosol] => beta-D-Fru 1-P [cytosol] + H+ [cytosol] + ADP [cytosol]
   catalyst: KHK dimer [cytosol]
   stimulator: K+ [cytosol]
   inhibitor: ADP [cytosol]
   Reactome R-HSA-70333, GO:0004454, EC 2.7.1.3, PMID 12941785, PMID 7833921, PMID 20841500, PMID 16266770, PMID 22371574, PMID 19237742
   Cytosolic ketohexokinase (KHK, also known as fructokinase) catalyzes the reaction of D-fructose (Fru) and ATP to form D-fructose 1-phosphate (Fru 1-P) and ADP. Two isoforms of the enzyme, A and C, are encoded by alternatively spliced forms of the gene; both form catalytically active dimers. The C isoform is predominant in liver and kidney tissues, has high affinity for fructose, and is probably responsible for the bulk of fructose phosphorylation in vivo (Asipu et al. 2003; Trinh et al. 2009). The A isoform is found in lower levels in many other tissues and may serve a role in fructose metabolism outside of liver and kidney (Funari et al. 2005). The physiological role of KHK has been established from metabolic and DNA sequencing studies of patients with essential fructosuria (Bonthron et a
4. ALDH1A1 oxidises GA to DGA: H2O [cytosol] + NAD+ [cytosol] + GA [cytosol] => NADH [cytosol] + 2 H+ [cytosol] + DGA [cytosol]
   catalyst: ALDH1A1 tetramer [cytosol]
   Reactome R-HSA-6813749, GO:0004029, EC 1.2.1.3, PMID 23444097
   Retinal dehydrogenase 1 (ALDH1A1 tetramer) is a cytosolic aldehyde dehydrogenase that can oxidise glyceraldehyde (GA) to D-glycerate (DGA) (Yoval-Sanchez et al. 2013). DGA is a metabolite in a minor pathway of fructose catabolism and serine catabolism.
5. ALDOB tetramer cleaves Fru-1-P to GA and DHAP: beta-D-Fru 1-P [cytosol] => DHAP [cytosol] + GA [cytosol]
   catalyst: ALDOB tetramer [cytosol]
   Reactome R-HSA-70342, GO:0061609, PMID 9610797, PMID 11679716, PMID 13093749, PMID 5777313, PMID 5353106, PMID 805723
   Cytosolic aldolase B (ALDOB) catalyzes the reaction of D-fructose 1-phosphate (Fru 1-P) to form dihydroxyacetone phosphate (DHAP) and D-glyceraldehyde (GA) (Hers and Kusaka 1953; Schapira 1975). The active form of the enzyme is a tetramer (Dalby et al. 2001). Deficiencies in the enzyme are associated with hereditary fructose intolerance in vivo (e.g., Tolan 1995; Ali et al. 1998).ALDOB is the same aldolase isoform that catalyzes the reversible cleavage of fructose-1,6-bisphosphate in glycolysis. This isoform, found in liver, kidney, and intestine, is approximately equally active with fructose 1 phosphate and fructose 1,6 bisphosphate as substrates at saturating concentrations, while the muscle and brain isoforms (ALDOA and ALDOC, respectively), have little activity with fructose-1-phosphat
6. GLYCTK phosphorylates DGA to 3PDGA: ATP [cytosol] + DGA [cytosol] => H+ [cytosol] + 3PDGA [cytosol] + ADP [cytosol]
   catalyst: GLYCTK [cytosol]
   Reactome R-HSA-6799495, GO:0008887, EC 2.7.1.31, PMID 16753811, PMID 2537226, PMID 20949620
   D-glyceric acid (DGA) is an intermediate of serine catabolism and of a minor pathway of fructose metabolism. The only known fate of DGA is phosphorylation to 3-phospho-D-glyceric acid (3PDGA) by cytosolic glycerate kinase (GLYCTK) (Yu et al. 2006). Defects in GLYCTK can cause D-glyceric aciduria (D-GA; MIM:220120), a rare inborn error of serine and fructose metabolism where DGA is excreted in large amounts in the urine. A variable phenotype is observed, ranging from severe mental retardation and death to milder speech delays and normal development (Van Schaftingen 1989, Sass et al. 2010).
7. DAK dimer phosphorylates D-glyceraldehyde to form D-glyceraldehyde 3-phosphate: ATP [cytosol] + GA [cytosol] => GA3P [cytosol] + ADP [cytosol]
   catalyst: TKFC:2Mg2+ dimer [cytosol]
   Reactome R-HSA-70349, GO:0050354, EC 2.7.1.28, PMID 4688871, PMID 16289032, PMID 13093749, PMID 22098443, PMID 24569995, PMID 24289155
   Cytosolic dihydroxyacetone kinase (DAK) catalyzes the reaction of ATP and D-glyceraldehyde (GA) to form ADP and D-glyceraldehyde 3-phosphate (GA3P). This reaction was originally characterized in studies of guinea pig liver and human erythrocytes (Hers and Kusaka 1953; Beutler and Guinto 1973). The human enzyme has been cloned and studied (Cabezas et al. 2005; Rodrigues et al. 2014). DAK/TKFC also catalyzes the phosphorylation of dihydroxyacetone (DHA) to dihydroxyacetone phosphate (DHAP), not a necessary step in fructose catabolism, but possibly functional on exogenous DHA. Triokinase activities on GA and DHA require homodimeric enzyme formed by two-domain subunits, where triose binds to one subunit and ATP to the other, each in a different domain.DAK/TKFC is a bifunctional enzyme which, b